iCstr1197FB23 (BioModels MODEL2304270003): Tyrosine metabolism
Organism: Corynebacterium striatum
8 reactions and 10 genes.

- 3-4-Dihydroxyphenylacetate + O2 -> 2-Hydroxy-5-carboxymethylmuconate-Semialdehyde + H+ in the default. 3 4 dihydroxyphenylacetate 2 3 dioxygenase (EC 1.13.11.15), no gene assigned. Rhea 15633, 15634; KEGG R03303; MetaNetX MNXR94835.
- 2-Hydroxy-5-carboxymethylmuconate-Semialdehyde + H2O + NAD+ -> 5-Carboxymethyl-2-hydroxymuconate + 2 H+ + NADH in the default. 4 carboxy 2 hydroxymuconate 6 semialdehyde dehydrogenase (EC 1.1.1.312, 1.2.1.60), encoded by I6J27_03465. Rhea 15681, 15682; KEGG R04418; MetaNetX MNXR94997.
- 5-Carboxymethyl-2-hydroxymuconate -> 5-Carboxy-2-oxohept-3-enedioate in the default. 5 carboxymethyl 2 hydroxymuconate delta isomerase (EC 5.3.3.10), no gene assigned. KEGG R04379; MetaNetX MNXR142618.
- 2-Oxohept-3-ene-1,7-dioate + H2O -> 2,4-Dihydroxyhept-2-enedioate in the default. 2-oxo-hept-3-ene-1,7-dioate hydratase (EC 4.2.1.-), encoded by I6J27_03475. KEGG R04132; MetaNetX MNXR143260.
- 2,4-Dihydroxyhept-2-enedioate -> Pyruvate + Succinic semialdehyde in the default. 2,4-dihydroxyhept-2-ene-1,7-dioic acid aldolase (EC 4.1.2.52), encoded by I6J27_03480. KEGG R01647; MetaNetX MNXR138233.
- H2O + NAD+ + Succinic semialdehyde -> 2 H+ + NADH + Succinate in the default. Succinate-semialdehyde dehydrogenase (NAD) (EC 1.2.1.16, 1.2.1.24), encoded by I6J27_11285 or I6J27_12765 or I6J27_12775 or I6J27_03485. Rhea 13217, 13218; KEGG R00713; MetaNetX MNXR104540.
- H2O + NADP+ + Succinic semialdehyde -> 2 H+ + NADPH + Succinate in the default. Succinate-semialdehyde dehydrogenase (NADP) (EC 1.2.1.16, 1.2.1.79), encoded by I6J27_11285 or I6J27_12765 or I6J27_12775 or I6J27_03485. Rhea 13213, 13214; KEGG R00714; MetaNetX MNXR104541.
- 2-Oxoglutarate + L-Tyrosine <-> 3-(4-Hydroxyphenyl)pyruvate + L-Glutamate in the default. Tyrosine transaminase (EC 2.6.1.1, 2.6.1.5, 2.6.1.57, 2.6.1.9), encoded by I6J27_12850 or I6J27_13525 or I6J27_04475. Rhea 15093, 15094; KEGG R00734; MetaNetX MNXR105000.

Genes: I6J27_03465, I6J27_03480, I6J27_03475, I6J27_11285, I6J27_12765, I6J27_12775, I6J27_03485, I6J27_12850, I6J27_13525, I6J27_04475